7,8-dihydroneopterin triphosphate biosynthesis in Bordetella bronchiseptica (strain ATCC BAA-588 / NCTC 13252 / RB50) (Alcaligenes bronchisepticus)

Class: Cofactor biosynthesis

Sub-pathway: 7,8-dihydroneopterin triphosphate from GTP
Step 1 of 1: GTP cyclohydrolase FolE2, gene folE2 (BB1913), UniProt Q7WL36, EC 3.5.4.16
  GTP + H2O = 7,8-dihydroneopterin 3'-triphosphate + formate + H(+) [RHEA:17473]
  Function: Converts GTP to 7,8-dihydroneopterin triphosphate.
  Evidence for the pathway: by sequence model
